YTHDC1 (YTH domain containing 1)
Signalling relations curated in SPIKE. Organism: Homo sapiens.

Upstream: ABL1 inhibits (-) YTHDC1 by phosphorylation [Colicelli 2010, PMID 20841568] [Rafalska 2004, PMID 15175272]